Caption: Cell network model of CD8Treg mediated regulation within the ARTIMMUS EAE simulator. Computer simulations commence following immunization with MBP, which DCs subsequently engulf and present on MHC class II molecules to facilitate activation of MBP-specific encephalitogenic CD4Th1 cells. Effector CD4Th1 cells migrate to the CNS and initiate the autoimmune pathway (red solid arrows) through microglia induced killing of neurons (our computational abstraction of demyelination within EAE). Effector CD4Th1 cells undergo activation-induced cell death at the end of the cell lifecycle. Apoptotic CD4Th1 cells migrate out of the CNS, and are efferocytosed by CLN and spleen-resident DCs. They may also be efferocytosed in the CNS by DCs that migrate to the CLN upon maturation. These DCs present TCR peptides, which initiate the down-regulatory pathway (blue dashed arrows) through activation of CD4Treg cells and CD8Treg cells [], and subsequent killing of the encephalitogenic CD4Th1 cells. On a population level, regulation of CD4Th1 cells leads to a type2 deviation [], resulting in down-regulation of the autoimmune response. Adapted from [].
Paper: In silico investigation into dendritic cell regulation of CD8Treg mediated killing of Th1 cells in murine experimental autoimmune encephalomyelitis. Richard A Williams, et al. BMC Bioinformatics. 2013;14(Suppl 6):S9-S9. PMC3633023, F1
Pathway figure: Cell network model of CD8Treg mediated regulation within the ARTIMMUS EAE simulator
